CCT5: innate immunity interactions
Curated in InnateDB. Organism: Homo sapiens.

- ADRB2 interacts with CCT5 (physical association). affinity chromatography technology, epithelial cell, embryonic kidney cell line, PMID 23798571
- CCT5 interacts with IKBKAP (physical association). two hybrid, PMID 16169070
- CCT5 interacts with IL7R (physical association). anti bait coimmunoprecipitation, CD4-positive helper T cell, PMID 20167604